Organism: Homo sapiens
Source: miRTarBase
Content: experimentally tested microRNA to target interactions; genes are those of the organism named

Weak evidence from HITS-CLIP, PMID 19536157 (14):
SLC30A10, IGDCC3, CRTC1, MAPK1, SLC35E2B, SYNDIG1L, SACM1L, ANKS1A, TMCO1, NOB1, TGFBRAP1, CDH7, DDX47, GRM1

Weak evidence from HITS-CLIP, PMID 23313552 (2):
PARD6B WARS1

Weak evidence from HITS-CLIP, PMID 23824327 (13):
LLGL1, PCCB, BZW1, RBBP9, SFT2D2, PTDSS2, LFNG, MED17, SUGT1, ZNF70, POLA2, ZNF726, SORD

Weak evidence from HITS-CLIP, PMID 28735896 (2):
- KREMEN1 (kringle containing transmembrane protein 1)
- ZBTB34 (zinc finger and BTB domain containing 34)

Weak evidence from PAR-CLIP, PMID 20371350 (2):
AP3S2, ARPIN-AP3S2

Weak evidence from PAR-CLIP, PMID 21572407 (1):
- DNAJA2 (DnaJ heat shock protein family (Hsp40) member A2)

Weak evidence from PAR-CLIP, PMID 23446348 (9):
CALCOCO2, CALM3, TUBB8, NABP1, TMEM41B, FOXK1, PDZD8, SLC28A1, ARPP19

Weak evidence from PAR-CLIP, PMID 23592263 (8):
- CRTAP (cartilage associated protein)
- GPRC5A (G protein-coupled receptor class C group 5 member A)
- KIF5B (kinesin family member 5B)
- MAZ (MYC associated zinc finger protein)
- MGAT5B (alpha-1,6-mannosylglycoprotein 6-beta-N-acetylglucosaminyltransferase B)
- TAGLN2 (transgelin 2)
- TM9SF1 (transmembrane 9 superfamily member 1)
- TTC39C (tetratricopeptide repeat domain 39C)

Weak evidence from PAR-CLIP, PMID 24398324 (3):
- POLD3 (DNA polymerase delta 3, accessory subunit)
- RAB25 (RAB25, member RAS oncogene family)
- SPATA2 (spermatogenesis associated 2)

Weak evidence from PAR-CLIP, PMID 26701625 (9):
- AIP (AHR interacting HSP90 co-chaperone)
- CLPTM1 (CLPTM1 regulator of GABA type A receptor forward trafficking)
- EPHA2 (EPH receptor A2)
- FURIN (furin, paired basic amino acid cleaving enzyme)
- PKM (pyruvate kinase M1/2)
- RHBDF2 (rhomboid 5 homolog 2)
- RPL41 (ribosomal protein L41)
- SH3RF2 (SH3 domain containing ring finger 2)
- ZNF460 (zinc finger protein 460)

Weak evidence from PAR-CLIP, PMID 27292025 (5):
MDK, RPL14, LIPA, MICAL2, RUBCNL

microRNA: hsa-miR-6862-5p
